Relations of Homo sapiens PNISR in Comparative Toxicogenomics Database, through Pathway Commons
Pathway Commons computed the links between genes from records about chemicals. Many just mean that two genes share a chemical or a treatment in the cited papers.

PNISR has its expression controlled by NOG [PMID 27188386]; PIK3CA [PMID 20453058].
PNISR has its state changed by ABCB1 [PMID 25728017, 28903495]; ALAD [PMID 16341691, 19515364, 20510440, 28903495, 30025905, 30081045]; ALDH2 [PMID 28212632, 28903495]; BACH1 [PMID 28903495, 36096218]; GCLM [PMID 25728017, 28903495]; GSTT1 [PMID 25728017, 28903495]; HECTD4 [PMID 28212632, 28903495]; MT2A [PMID 22005883, 28903495]; MYL2 [PMID 28212632, 28903495]; SLC11A2 [PMID 25483413, 28903495]; SLC4A7 [PMID 17687451, 28903495]; STIM1 [PMID 24953315, 28903495]; TRPC1 [PMID 24953315, 28903495]; VDR [PMID 19515364, 20692022, 23433214, 28903495].
PNISR is affected by 17beta-estradiol [PMID 19167446, 32145629, 35192832]; Delta(9)-tetrahydrocannabinol [PMID 16597638, 18454173]; FR900359 [PMID 37730182]; Selenium [PMID 19244175]; Vincristine [PMID 23649840]; Vitamin E [PMID 19244175]; aflatoxin B1 [PMID 27153756]; avobenzone [PMID 31016361]; benzo[a]pyrene diol epoxide I [PMID 19150397, 20018196]; bisphenol A [PMID 33376534]; bortezomib [PMID 20977926]; butanal [PMID 26079696]; caffeine [PMID 35688186]; cisplatin [PMID 27594783]; copper(II) sulfate [PMID 19549813]; cyclosporin A [PMID 19770486, 25562108, 27989131]; dicrotophos [PMID 28302478]; dimethylarsinous acid [PMID 23487506]; diuron [PMID 25152437, 35967413]; dorsomorphin [PMID 27188386]; doxorubicin [PMID 29803840]; entinostat [PMID 27188386]; ethyl methanesulfonate [PMID 23649840]; formaldehyde [PMID 20655997]; lead(0) [PMID 28903495].
PNISR is affected by leflunomide [PMID 28988120]; methylarsonous acid [PMID 23487506]; methylmercury chloride [PMID 28001369]; microcystin-LR [PMID 27796937]; nickel dichloride [PMID 17312168]; paracetamol [PMID 21420995, 33387578]; perfluorooctane-1-sulfonic acid [PMID 27153767, 37528559]; phenylmercury acetate [PMID 26272509, 27188386]; resorcinol [PMID 22623647]; sodium arsenite [PMID 34032870, 36209798]; trichostatin A [PMID 28542535]; tris(2-butoxyethyl) phosphate [PMID 29024780]; urethane [PMID 28818685]; valproic acid [PMID 23179753, 24383497, 24935251, 25192806, 25979313, 26272509 and 2 more]; vorinostat [PMID 27188386].